Text mining of the figure suggests these Homo sapiens genes: DHFR, BHMT, GNMT, MTR, MTHFS, TYMS, MTHFR

Caption: The reaction-based specification of the model according to the notation previously introduced. Orange rectangles identify model variables, non-boxed substrates indicate model constants, green circles identify enzymes (except for SHMT, which is implemented as a model variable). Solid blue arcs identify matter transformation, while dashed blue arcs identify regulatory events (T shaped arrows identify inhibitions and standard arrows identify activations). Additions to the initial model introduced in are highlighted in yellow.
Paper: The 5-formyltetrahydrofolate futile cycle reduces pathway stochasticity in an extended hybrid-stochastic model of folate-mediated one-carbon metabolism. Karla Misselbeck, et al. Sci Rep. 2019;9:4322. PMC6416297, Figure 1
Pathway figure: Reaction-based specification of the model according to the notation previously introduced
